SBML model, repository nanni25/Parameter-Estimation-in-Dynamical-Systems: Lysosomal oligosaccharide catabolism

Organism: Homo sapiens
Publication: PMID 26206502, PMID 2531691, PMID 15647514
Annotated as: Reactome R-HSA-8853383, GO:0009313

N-Glycosylation is one of the most common co- and posttranslational modifications of eukaryotic proteins occurring in the ER lumen. N-glycosylation plays pivotal roles in protein folding and intra- or inter-cellular trafficking of N-glycosylated proteins. Quality control mechanisms in the ER sift out incorrectly-folded proteins from correctly-folded proteins, the former then destined for degradation. Incorrectly-folded N-glycans are exported to the cytosol where the process of degradation begins. Once the unfolded protein is cleaved from the oligosaccharide (forming free oligosaccharides, fOS), step-wise degradation of mannose moieties, both in the cytosol (Suzuki and Harada 2014) and then in the lysosome (Aronson and Kuranda 1989, Winchester 2005), results in complete degradation. Breakdown must be complete to avoid lysosomal storage diseases that occur when fragments as small as dimers are left undigested.

Compartments: cytosol GO:0005829; lysosomal lumen GO:0043202

Species
- H2O [cytosol]: symbol species_29356; Reactome R-ALL-29356. Derived from a Reactome SimpleEntity. This is a small compound
- MAN2B2:Zn2+ [lysosomal lumen]: symbol species_6799591; Reactome R-HSA-6799591; UniProt Q9Y2E5 MAN2B2; Reactome R-MMU-6799591; Reactome R-BTA-6799591; Reactome R-SSC-6799591; Reactome R-DRE-6799591; Reactome R-XTR-6799591; Reactome R-GGA-6799591. Derived from a Reactome Complex. Here is Reactomes nested structure for this complex: (29105, Q9Y2E5). Reactome uses a nested structure for complexes, which cannot be fully represented in SBML Level 3 Version 1 core
- alpha-D-Man-(1->3)-[alpha-D-Man-(1->3)-[alpha-D-Man-(1->6)]-alpha-D-Man-(1->6)]-beta-D-Man-(1->4)-beta-D-GlcNAc [lysosomal lumen]: symbol species_8853396; Reactome R-ALL-8853396. Derived from a Reactome SimpleEntity. This is a small compound
- Man [lysosomal lumen]: symbol species_6799594; Reactome R-ALL-6799594. Derived from a Reactome SimpleEntity. This is a small compound
- GlcNAc [lysosomal lumen]: symbol species_1678743; Reactome R-ALL-1678743. Derived from a Reactome SimpleEntity. This is a small compound
- Man [cytosol]: symbol species_429579; Reactome R-ALL-429579. Derived from a Reactome SimpleEntity. This is a small compound
- alpha-D-Man-(1->2)-alpha-D-Man-(1->2)-alpha-D-Man-(1->3)-[alpha-D-Man-(1->2)-alpha-D-Man-(1->3)-[alpha-D-Man-(1->2)-alpha-D-Man-(1->6)]-alpha-D-Man-(1->6)]-beta-D-Man-(1->4)-beta-D-GlcNAc [cytosol]: symbol species_6799540; Reactome R-ALL-6799540. Derived from a Reactome SimpleEntity. This is a small compound
- MAN2B1:Zn2+ [lysosomal lumen]: symbol species_8853668; Reactome R-HSA-8853668; UniProt O00754 MAN2B1; Reactome R-MMU-8853668; Reactome R-RNO-8853668; Reactome R-CFA-8853668; Reactome R-BTA-8853668; Reactome R-SSC-8853668; Reactome R-XTR-8853668. Derived from a Reactome Complex. Here is Reactomes nested structure for this complex: (29105, O00754). Reactome uses a nested structure for complexes, which cannot be fully represented in SBML Level 3 Version 1 core
- alpha-D-Man-(1->3)-[alpha-D-Man-(1->6)]-beta-D-Man-(1->4)-beta-D-GlcNAc [lysosomal lumen]: symbol species_6799577; Reactome R-ALL-6799577. Derived from a Reactome SimpleEntity. This is a small compound
- MAN2C1:Zn2+ [cytosol]: symbol species_6799546; Reactome R-HSA-6799546; UniProt Q9NTJ4 MAN2C1; Reactome R-MMU-6799546; Reactome R-RNO-6799546; Reactome R-CFA-6799546; Reactome R-BTA-6799546; Reactome R-SSC-6799546; Reactome R-XTR-6799546. Derived from a Reactome Complex. Here is Reactomes nested structure for this complex: (Q9NTJ4, 29105). Reactome uses a nested structure for complexes, which cannot be fully represented in SBML Level 3 Version 1 core
- GlcNAc:Man [lysosomal lumen]: symbol species_8853719; Reactome R-ALL-8853719. Derived from a Reactome SimpleEntity. This is a small compound
- MANBA [lysosomal lumen]: symbol species_8853711; UniProt O00462 MANBA; Reactome R-HSA-8853711; Reactome R-MMU-8853711; Reactome R-RNO-8853711; Reactome R-CFA-8853711; Reactome R-BTA-8853711; Reactome R-SSC-8853711; Reactome R-DRE-8853711. Derived from a Reactome EntityWithAccessionedSequence. This is a protein
- alpha-D-Man-(1->3)-[alpha-D-Man-(1->3)-[alpha-D-Man-(1->6)]-alpha-D-Man-(1->6)]-beta-D-Man-(1->4)-beta-D-GlcNAc [cytosol]: symbol species_6799543; Reactome R-ALL-6799543. Derived from a Reactome SimpleEntity. This is a small compound
- H2O [lysosomal lumen]: symbol species_1605715; Reactome R-ALL-1605715. Derived from a Reactome SimpleEntity. This is a small compound

Reactions
1. MAN2C1 hydrolyses GlcNAc (Man)9 to GlcNAc (Man)5: 4 H2O [cytosol] + alpha-D-Man-(1->2)-alpha-D-Man-(1->2)-alpha-D-Man-(1->3)-[alpha-D-Man-(1->2)-alpha-D-Man-(1->3)-[alpha-D-Man-(1->2)-alpha-D-Man-(1->6)]-alpha-D-Man-(1->6)]-beta-D-Man-(1->4)-beta-D-GlcNAc [cytosol] => 4 Man [cytosol] + alpha-D-Man-(1->3)-[alpha-D-Man-(1->3)-[alpha-D-Man-(1->6)]-alpha-D-Man-(1->6)]-beta-D-Man-(1->4)-beta-D-GlcNAc [cytosol]
   catalyst: MAN2C1:Zn2+ [cytosol]
   rate = lambda_reaction_6799545 * species_6799546^10 / (0.5^10 + species_6799546^10) * species_29356 * species_6799540
   Reactome R-HSA-6799545, GO:0004559, EC 3.2.1.24, PMID 16848760
   Endoplasmic reticulum-associated degradation of misfolded glycoproteins ensures only functional, correctly folded proteins exit from the endoplasmic reticulum and that misfolded ones are targeted for lysosomal degradation. Misfolded glycoproteins are deglycosylated in the cytosol and the resultant free oligosaccharide can be further hydrolysed by alpha-mannosidase 2C1 (MAN2C1). For example, the oligosaccharide structure GlcNAc (Man)9 is hydrolysed by MAN2C1 to GlcNAc (Man)5, an intermediate structure formed in the N-glycan precursor biosynthesis pathway (Suzuki et al. 2006).
2. MAN2B2 hydrolyses GlcNAc (Man)3 to GlcNAc:Man: alpha-D-Man-(1->3)-[alpha-D-Man-(1->6)]-beta-D-Man-(1->4)-beta-D-GlcNAc [lysosomal lumen] + H2O [lysosomal lumen] => 2 Man [lysosomal lumen] + GlcNAc:Man [lysosomal lumen]
   catalyst: MAN2B2:Zn2+ [lysosomal lumen]
   rate = lambda_reaction_6799581 * species_6799591^10 / (0.5^10 + species_6799591^10) * species_6799577 * species_1605715
   Reactome R-HSA-6799581, GO:0008496, EC 3.2.1.101, PMID 19722277, PMID 16115860
   Endoplasmic reticulum-associated degradation of misfolded glycoproteins ensures only functional, correctly folded proteins exit from the endoplasmic reticulum and that misfolded ones are targeted for lysosomal degradation. Once located to the lysosome, epididymis-specific alpha-mannosidase (MAN2B2) can hydrolyse nondegraded oligosaccharides such as GlcNAc (Man)3 to GlcNAc (Man)2 quickly and GlcNAc (Man)2 to GlcNAc:Man slowly (Park et al. 2005, Venkatesan et al. 2009). MAN2B2 is ubiquitously expressed and belongs to a broad alpha-mannosidase family called class 2 alpha-mannosidases (CAZy glycosylhydrolase family 38, GH38). GH38 members are found in the Golgi complex, lysosomes, and cytosol where they are involved in either glycoprotein biosynthesis or catabolism.
3. MANBA hydrolyses GlcNAc:Man: GlcNAc:Man [lysosomal lumen] => Man [lysosomal lumen] + GlcNAc [lysosomal lumen]
   catalyst: MANBA [lysosomal lumen]
   rate = lambda_reaction_8853710 * species_8853711^10 / (0.5^10 + species_8853711^10) * species_8853719
   Reactome R-HSA-8853710, GO:0004567, EC 3.2.1.25, PMID 9384606, PMID 1576208, PMID 17420068
   Beta-mannosidase (MANBA) is the final exoglycosidase in the degradation pathway for N-linked oligosaccharides of glycoproteins, cleaving the beta-mannoside linkage of the disaccharide Man-1,4-GlcNAc (Alkhayat et al. 1998, Percheron et al. 1992). Defects in MANBA causes beta-mannosidosis (MIM:248510), a lysosomal storage disease of glycoprotein catabolism. A wide range of symptoms are observed, dependent on age of onset. The disease is associated with various degrees of mental retardation in most of the cases, hearing loss and speech impairment, hypotonia, epilepsy and peripheral neuropathy (Alkhayat et al. 1998, Molho-Pessach et al. 2007).
4. MAN2B1 hydrolyses GlcNAc (Man)5 to GlcNAc (Man)3: alpha-D-Man-(1->3)-[alpha-D-Man-(1->3)-[alpha-D-Man-(1->6)]-alpha-D-Man-(1->6)]-beta-D-Man-(1->4)-beta-D-GlcNAc [lysosomal lumen] + H2O [lysosomal lumen] => 2 Man [lysosomal lumen] + alpha-D-Man-(1->3)-[alpha-D-Man-(1->6)]-beta-D-Man-(1->4)-beta-D-GlcNAc [lysosomal lumen]
   catalyst: MAN2B1:Zn2+ [lysosomal lumen]
   rate = lambda_reaction_8853686 * species_8853668^10 / (0.5^10 + species_8853668^10) * species_8853396 * species_1605715
   Reactome R-HSA-8853686, GO:0004559, EC 3.2.1.24, PMID 8910458, PMID 11350179, PMID 10513892, PMID 25762455, PMID 25345101
   Lysosomal alpha-mannosidase (MAN2B1) belongs to a broad alpha-mannosidase family called class 2 alpha-mannosidases (CAZy glycosylhydrolase family 38, GH38). GH38 members are found in the Golgi complex, lysosomes, and cytosol where they are involved in either glycoprotein biosynthesis or catabolism. MAN2B1 (Liao et al. 1996, Berg et al. 1999) is involved in the sequential hydrolysis of mannose oligosaccharides sent to lysosomes for degradation. From the non-reducing end, MAN2B1 catalyses the hydrolysis of alpha(1,2), alpha(1,3) and alpha(1,6) mannosidic linkages (Beccari et al. 1999). Defects in the MAN2B1 gene cause alpha-mannosidosis (MIM:248500), a rare lysosomal storage disease. The disorder is characterised by a range of clinical phenotypes, the major manifestations being mental impair
5. GlcNAc (Man)5 translocates from cytosol to lysosomal lumen: alpha-D-Man-(1->3)-[alpha-D-Man-(1->3)-[alpha-D-Man-(1->6)]-alpha-D-Man-(1->6)]-beta-D-Man-(1->4)-beta-D-GlcNAc [cytosol] => alpha-D-Man-(1->3)-[alpha-D-Man-(1->3)-[alpha-D-Man-(1->6)]-alpha-D-Man-(1->6)]-beta-D-Man-(1->4)-beta-D-GlcNAc [lysosomal lumen]
   rate = lambda_reaction_8853391 * species_6799543
   Reactome R-HSA-8853391, GO:0007041, PMID 9008702
   Free oligosaccharides with the structure GlcNAc (Man)5 are transported from the cytosol to the lysosomal lumen by an unknown mechanism (Saint-Pol et al. 1997).
6. source_29356: (nothing) => H2O [cytosol]
   rate = K_in_29356
7. source_6799591: (nothing) => MAN2B2:Zn2+ [lysosomal lumen]
   rate = K_in_6799591
8. source_6799540: (nothing) => alpha-D-Man-(1->2)-alpha-D-Man-(1->2)-alpha-D-Man-(1->3)-[alpha-D-Man-(1->2)-alpha-D-Man-(1->3)-[alpha-D-Man-(1->2)-alpha-D-Man-(1->6)]-alpha-D-Man-(1->6)]-beta-D-Man-(1->4)-beta-D-GlcNAc [cytosol]
   rate = K_in_6799540
9. source_8853668: (nothing) => MAN2B1:Zn2+ [lysosomal lumen]
   rate = K_in_8853668
10. source_6799546: (nothing) => MAN2C1:Zn2+ [cytosol]
   rate = K_in_6799546
11. source_8853711: (nothing) => MANBA [lysosomal lumen]
   rate = K_in_8853711
12. source_1605715: (nothing) => H2O [lysosomal lumen]
   rate = K_in_1605715
13. sink_6799594: Man [lysosomal lumen] => (nothing)
   rate = K_out_6799594 * species_6799594
14. sink_1678743: GlcNAc [lysosomal lumen] => (nothing)
   rate = K_out_1678743 * species_1678743
15. sink_429579: Man [cytosol] => (nothing)
   rate = K_out_429579 * species_429579

Rules and equations
- d(y_29356)/dt = (species_29356 - y_29356) / (time + 1e-06)
- d(y2_29356)/dt = (species_29356^2 - y2_29356) / (time + 1e-06)
- d(y_6799591)/dt = (species_6799591 - y_6799591) / (time + 1e-06)
- d(y2_6799591)/dt = (species_6799591^2 - y2_6799591) / (time + 1e-06)
- d(y_8853396)/dt = (species_8853396 - y_8853396) / (time + 1e-06)
- d(y2_8853396)/dt = (species_8853396^2 - y2_8853396) / (time + 1e-06)
- d(y_6799594)/dt = (species_6799594 - y_6799594) / (time + 1e-06)
- d(y2_6799594)/dt = (species_6799594^2 - y2_6799594) / (time + 1e-06)
- d(y_1678743)/dt = (species_1678743 - y_1678743) / (time + 1e-06)
- d(y2_1678743)/dt = (species_1678743^2 - y2_1678743) / (time + 1e-06)
- d(y_429579)/dt = (species_429579 - y_429579) / (time + 1e-06)
- d(y2_429579)/dt = (species_429579^2 - y2_429579) / (time + 1e-06)
- d(y_6799540)/dt = (species_6799540 - y_6799540) / (time + 1e-06)
- d(y2_6799540)/dt = (species_6799540^2 - y2_6799540) / (time + 1e-06)
- d(y_8853668)/dt = (species_8853668 - y_8853668) / (time + 1e-06)
- d(y2_8853668)/dt = (species_8853668^2 - y2_8853668) / (time + 1e-06)
- d(y_6799577)/dt = (species_6799577 - y_6799577) / (time + 1e-06)
- d(y2_6799577)/dt = (species_6799577^2 - y2_6799577) / (time + 1e-06)
- d(y_6799546)/dt = (species_6799546 - y_6799546) / (time + 1e-06)
- d(y2_6799546)/dt = (species_6799546^2 - y2_6799546) / (time + 1e-06)
- d(y_8853719)/dt = (species_8853719 - y_8853719) / (time + 1e-06)
- d(y2_8853719)/dt = (species_8853719^2 - y2_8853719) / (time + 1e-06)
- d(y_8853711)/dt = (species_8853711 - y_8853711) / (time + 1e-06)
- d(y2_8853711)/dt = (species_8853711^2 - y2_8853711) / (time + 1e-06)
- d(y_6799543)/dt = (species_6799543 - y_6799543) / (time + 1e-06)
- d(y2_6799543)/dt = (species_6799543^2 - y2_6799543) / (time + 1e-06)
- d(y_1605715)/dt = (species_1605715 - y_1605715) / (time + 1e-06)
- d(y2_1605715)/dt = (species_1605715^2 - y2_1605715) / (time + 1e-06)

Parameters
lambda_reaction_6799545 = 10; lambda_reaction_6799581 = 10; lambda_reaction_8853710 = 10; lambda_reaction_8853686 = 10; lambda_reaction_8853391 = 10; K_in_29356 = 10; K_in_6799591 = 10; K_in_6799540 = 10; K_in_8853668 = 10; K_in_6799546 = 10; K_in_8853711 = 10; K_in_1605715 = 10
K_out_6799594 = 1; K_out_1678743 = 1; K_out_429579 = 1; y_29356 = 0; y2_29356 = 0; y_6799591 = 0; y2_6799591 = 0; y_8853396 = 0; y2_8853396 = 0; y_6799594 = 0; y2_6799594 = 0; y_1678743 = 0
y2_1678743 = 0; y_429579 = 0; y2_429579 = 0; y_6799540 = 0; y2_6799540 = 0; y_8853668 = 0; y2_8853668 = 0; y_6799577 = 0; y2_6799577 = 0; y_6799546 = 0; y2_6799546 = 0; y_8853719 = 0
y2_8853719 = 0; y_8853711 = 0; y2_8853711 = 0; y_6799543 = 0; y2_6799543 = 0; y_1605715 = 0; y2_1605715 = 0